A lipid-related gene of Mus musculus (LIPID MAPS Proteome Database).

EC Number: 3.1.-.-
Similarity: Belongs to the glycerophosphoryl diester phosphodiesterase family. {ECO:0000305}.
Similarity: Contains 1 GP-PDE domain. {ECO:0000305}.
Subcellular Location: Membrane {ECO:0000305}; Multi-pass membrane protein {ECO:0000305}.
GO function: glycerophosphodiester phosphodiesterase activity (IEA); metal ion binding (IEA)
GO process: glycerol metabolic process (IEA); lipid metabolic process (IEA)
GO component: integral component of membrane (IEA)
Domains: Glycerophosphoryl diester phosphodiesterase; PLC-like phosphodiesterase, TIM beta/alpha-barrel domain

The entry described above is Gdpd1, glycerophosphodiester phosphodiesterase domain containing 1 (Mus musculus).